A KEGG ortholog group

## Functional classification
- KEGG Orthology (KO) > Brite Hierarchies > Protein families: genetic information processing > Membrane trafficking
- Membrane trafficking > Exocytosis > Small GTPases and associated proteins > Other small GTPases and associated proteins

The ortholog described above: Golgin subfamily A member 7
KEGG ortholog K25777
Symbol: GOLGA7, GCP16

## Genes in model organisms
- Homo sapiens (human): GOLGA7B, GOLGA7
- Mus musculus (house mouse): Golga7, Gm6829
- Drosophila melanogaster (fruit fly): CG5447
- Rattus norvegicus (rat): Golga7b, Golga7
- Danio rerio (zebrafish): golga7

## Cross-references
- TC: 8.A.114.1.5

## References
- Swarthout JT et al. DHHC9 and GCP16 constitute a human protein fatty acyltransferase with specificity for H- and N-Ras. J Biol Chem 280:31141-8 (2005) doi:10.1074/jbc.M504113200
